EC 1.1.1.440: rhazimal reductase (BRENDA)
Synonyms: 15881_t, 33135_t, AsRHR, RHR1, RHR2